CSC signaling pathways which are regulated by BRCA proteins
BRCA Genes: The Role in Genome Stability, Cancer Stemness and Therapy Resistance. Ielizaveta Gorodetska, et al. J Cancer. 2019;10(9):2109-2127. PMC6548160, F3

CSC signaling pathways which are regulated by BRCA proteins. BRCA1 directly binds to JAK1 and JAK2 and leads to constitutive activation of STAT3 , , . BRCA1 modulates genes involved in the Hedgehog pathway such as SHH, IHH, DHH, Gli1 and PATCH1 . BRCA1 transcriptionally upregulates the Notch ligand JAG1 (Jagged1) with further activation of the Notch pathway , . The loss of BRCA1 constitutively activates PI3K (Phosphatidylinositol-4,5-bisphosphate 3-kinase)/AKT (Protein kinase B) pathway through down-regulation of phospho-AKT .

Possible Homo sapiens genes, matched automatically to the figure's text: GLI1, DHH, NOTCH1, BRCA1, SHH, IHH, JAG1, JAK2, JAK1
